EC 1.3.99.39: carotenoid phi-ring synthase

Class: Oxidoreductases (EC 1.-.-.-) > Acting on the CH-CH group of donors (EC 1.3.-.-) > With other acceptors (EC 1.3.99.-)
Reaction catalysed:
- a carotenoid beta-end derivative + 2 A = a carotenoid phi-end derivative + 2 AH2
Rhea reactions: a carotenoid beta-end derivative + 2 A = a carotenoid phi-end derivative + 2 AH2 (RHEA:22524)
Comments:
- The enzyme, found in green sulfur bacteria, some cyanobacteria and some actinobacteria, introduces additional double bonds to the carotenoid beta-end group, leading to aromatization of the ionone ring.
- As a result, one of the methyl groups at C-1 is transferred to position C-2.
- It is involved in the biosynthesis of carotenoids with phi-type aromatic end groups such as chlorobactene, beta-isorenieratene, and isorenieratene.
Cofactors recorded on its proteins: FAD (2), [2Fe-2S] cluster (1)
Pathways recorded on its proteins:
- Carotenoid biosynthesis (2)

Swiss-Prot proteins (2 in 2 organisms):
- Chlorobaculum tepidum (strain ATCC 49652 / DSM 12025 / NBRC 103806 / TLS) (Chlorobium tepidum): crtU (Q8KFK3)
- Streptomyces griseus: crtU (P72449)
